Reaction: (8aS)-octahydroindolizin-1-one (MNXM5415) = L-pipecolate (MNXM684)
Not balanced or not checked.
Compounds:
- (8aS)-octahydroindolizin-1-one (MNXM5415; chebi:167645), C8H14NO, charge 1, SMILES O=C1CC[NH+]2CCCC[C@@H]12
- L-pipecolate (MNXM684; chebi:61185), C6H11NO2, charge 0, SMILES O=C([O-])[C@@H]1CCCC[NH2+]1

The same reaction in each source database:
- KEGG: L-Pipecolate <=> 1-Indolizidinone
- ModelSEED: L-Pipecolate = 1-Indolizidinone

Names: R08415

Source identifiers: KEGG R08415, ModelSEED rxn12065
MetaNetX MNXR111960
